Vitamin B2 (riboflavin) metabolism
Signed pathway graph from Reactome. Organism: Homo sapiens.

- ATP activates or gives rise to (+) FAD; PPi; ADP; FMN
- H2O activates or gives rise to (+) Vitamin B2; FMN; phosphate
- FLAD1 activates or gives rise to (+) PPi
- Nucleotide pyrophosphatase homodimer activates or gives rise to (+) phosphate
- Riboflavin kinase (Mg2+) activates or gives rise to (+) FMN
- TRAP homodimer activates or gives rise to (+) Vitamin B2
- FAD activates or gives rise to (+) FMN; phosphate
- FMN activates or gives rise to (+) FAD; PPi; phosphate; Vitamin B2
- Vitamin B2 activates or gives rise to (+) ADP; FMN

Genes (1): FLAD1